OptFlux repository model iTZ479: Glutamate and glutamin metabolism
Organism: Thermotoga maritima MSB8
1 reaction.

1. glutamate racemase (GLUR), EC 5.1.1.3
   D-Glutamate <-> L-Glutamate  (cytoplasm)